Napa (MGI:MGI:104563)
GO-CAM causal activity model. Organism: Mus musculus.

Annotated activities:
- Napa has SNARE binding [sequence orthology: PMID 7553862]
- Napa acts causally upstream of or within SNARE complex disassembly (occurs in CNS neuron (sensu Vertebrata); occurs in hippocampus) [genetic interaction: PMID 21040848]
- Napa acts causally upstream of or within synaptic transmission, glutamatergic (occurs in hippocampus) [genetic interaction: PMID 21040848]
- Napa acts causally upstream of or within neuron differentiation [mutant phenotype: PMID 14758363]
- Napa acts causally upstream of or within apical protein localization [mutant phenotype: PMID 14758363]
- Napa acts causally upstream of or within regulation of synaptic vesicle priming [genetic interaction: PMID 21040848]
- Napa acts causally upstream of or within brain development [mutant phenotype: PMID 11706940]
- Napa acts causally upstream of or within intracellular protein transport [mutant phenotype: PMID 14755058]
- Napa has protein binding; input Napb; occurs in CNS neuron (sensu Vertebrata); occurs in hippocampus [physical interaction: PMID 21040848]
- Napa has protein binding; input Vamp2; occurs in CNS neuron (sensu Vertebrata); occurs in hippocampus [physical interaction: PMID 21040848]
- Napa has protein binding; input Stx1a; occurs in CNS neuron (sensu Vertebrata); occurs in hippocampus [physical interaction: PMID 21040848]
- Napa has protein binding; input Snap25; occurs in CNS neuron (sensu Vertebrata); occurs in hippocampus [physical interaction: PMID 21040848]
- Napa has syntaxin binding [direct assay: PMID 14755058]
Other statements:
- Napa (part of synaptobrevin 2-SNAP-25-syntaxin-1a complex (located in CNS neuron (sensu Vertebrata) (part of hippocampus))) [direct assay: PMID 21040848]
- Napa (part of synaptobrevin 2-SNAP-25-syntaxin-1a complex) [sequence orthology: PMID 7553862]